Reaction: diphosphate + stemod-13(17)-ene = 9alpha-copalyl diphosphate
Mass and charge balanced.
Compounds:
- diphosphate (MNXM11; chebi:33019), HO7P2, charge -3, SMILES [H]OP(=O)([O-])OP(=O)([O-])[O-]
- stemod-13(17)-ene (MNXM4830; chebi:50068), C20H32, charge 0, SMILES C=C1CC[C@@]23C[C@@H]1C[C@@H]2CC[C@H]1C(C)(C)CCC[C@@]13C
- 9alpha-copalyl diphosphate (MNXM719; chebi:58622), C20H33O7P2, charge -3, SMILES C=C1CC[C@H]2C(C)(C)CCC[C@]2(C)[C@@H]1CC/C(C)=C/COP(=O)([O-])OP(=O)([O-])[O-]

The same reaction in each source database:
- KEGG: 9alpha-Copalyl diphosphate <=> Stemod-13(17)-ene + Diphosphate
- MetaCyc: 9alpha-copalyl diphosphate => 9beta-stemod-13(17)-ene + diphosphate
- Rhea: 9alpha-copalyl diphosphate = stemod-13(17)-ene + diphosphate
- ModelSEED: syn-Copalyl diphosphate = PPi + H+ + Stemod-13(17)-ene

Names: 9alpha-copalyl-diphosphate diphosphate-lyase [stemod-13(17)-ene-forming]; 9alpha-Copalyl-diphosphate diphosphate-lyase [stemod-13(17)-ene-forming]; OsKSL11; R09116; stemod-13(17)-ene synthase; stemodene synthase
EC numbers: 4.2.3.34 (stemod-13(17)-ene synthase)
Source identifiers: KEGG R09116, MetaCyc RXN-9291, Rhea 25556, ModelSEED rxn15981
MetaNetX MNXR112556
